RPS23B (SGD:S000006336)
GO-CAM causal activity model. Organism: Saccharomyces cerevisiae S288C.

Annotated activities:
- RPS23B acts in maturation of SSU-rRNA from tricistronic rRNA transcript (SSU-rRNA, 5.8S rRNA, LSU-rRNA) [PMID 16246728]
- RPS23B acts in regulation of translational fidelity [PMID 8950190]
- RPS23B has structural constituent of ribosome [PMID 6814480]
Other statements:
- RPS23B (part of cytosolic small ribosomal subunit) [PMID 6814480]